Type 1 Diabetes-associated IL2RAvariationlowers IL-2 signaling and contributes to diminished CD4+CD25+ regulatory T-cell function
Type 1 Diabetes-associated IL2RAvariationlowers IL-2 signaling and contributes to diminished CD4+CD25+ regulatory T-cell function. Garima Garg, et al. J Immunol. ;188(9):4644-4653. PMC3378653, Figure 10

Data from the present study and from Dendrou and colleagues () suggests that the rs12722495IL2RA susceptibility genotype may influence two distinct immunophenotypes: less IL-2 production from conventional memory T cells and a reduced sensitivity to IL-2 signaling in Tregs resulting in lower levels of pSTAT5a and reduced expression levels of FoxP3. We propose that that these two immunophenotypes could act synergistically to reduce Treg function.

Possible Homo sapiens genes, matched automatically to the figure's text: MAP6, IL2RA, IL2, FOXP3
